(Gal)2 (GlcN)1 (GlcNAc)1 (LFuc)1
KEGG glycan G06812

## Properties
- Mass: 852.8
- Composition: (Gal)2 (GlcN)1 (GlcNAc)1 (LFuc)1

## Cross-references
- CCSD
- GlyTouCan: G10407MU
- JCGGDB: JCGG-STR012733
